SCO5351 regulon
Streptomyces coelicolor A3(2), Abasy Atlas

Activated targets (10):
- SCO2717: weak evidence
- SCO2718: weak evidence
- SCO2719: weak evidence
- SCO7257: weak evidence
- SCO3225, two component sensor kinase: weak evidence
- SCO3226, two component system response regulator: weak evidence
- SCO3217, transcriptional regulator: weak evidence
- SCO1674: weak evidence
- SCO2699: weak evidence
- actII-4 (SCO5085), actinorhodin cluster activator protein: weak evidence
